Guanfacine
KEGG drug group DG00250

## Class
  Cardiovascular agent
  DG01738  Centrally-acting antiadrenergic
  DG01456  Adrenergic receptor agonist
  DG01450  alpha-Adrenergic receptor agonist
  DG01449  alpha2-Adrenergic receptor agonist
  Metabolizing enzyme substrate
  DG01633  CYP3A/CYP3A4 substrate
  DG02913  CYP3A4 substrate
  DG02925  CYP3A5 substrate

## Members
  D08031  Guanfacine (INN)
  D00606  Guanfacine hydrochloride (JAN/USP)  <JP/US>

## Comment
  ATC code: C02AC02
